Catechin (part 4 of 5)
Homo sapiens, Comparative Toxicogenomics Database, MeSH D002392

- [Catechin co-treated with Grape Seed Proanthocyanidins] results in decreased expression of POM121L10P mRNA (PMID 24763279)
- [Catechin co-treated with Grape Seed Proanthocyanidins] results in decreased expression of PPHLN1 mRNA (PMID 24763279)
- [Catechin co-treated with Grape Seed Proanthocyanidins] results in decreased expression of PPIA mRNA (PMID 24763279)
- [Catechin co-treated with Grape Seed Proanthocyanidins] results in increased expression of PPIL4 mRNA (PMID 24763279)
- [Catechin co-treated with Grape Seed Proanthocyanidins] results in decreased expression of PPM1E mRNA (PMID 24763279)
- [Catechin co-treated with Grape Seed Proanthocyanidins] results in increased expression of PPP1R12A mRNA (PMID 24763279)
- [Catechin co-treated with Grape Seed Proanthocyanidins] results in increased expression of PPP1R3C mRNA (PMID 24763279)
- [Catechin co-treated with Grape Seed Proanthocyanidins] results in increased expression of PPP4C mRNA (PMID 24763279)
- [Catechin co-treated with Grape Seed Proanthocyanidins] results in decreased expression of PRB4 mRNA (PMID 24763279)
- [Catechin co-treated with Grape Seed Proanthocyanidins] results in increased expression of PRDX1 mRNA (PMID 24763279)
- [Oxygen deficiency co-treated with Catechin] results in increased expression of PRDX3 mRNA (PMID 35883890)
- [Oxygen deficiency co-treated with Catechin] results in increased expression of PRDX4 mRNA (PMID 35883890)
- [Catechin co-treated with Grape Seed Proanthocyanidins] results in increased expression of PRKD3 mRNA (PMID 24763279)
- [Catechin co-treated with Grape Seed Proanthocyanidins] results in decreased expression of PRODH mRNA (PMID 24763279)
- [Catechin co-treated with Grape Seed Proanthocyanidins] results in decreased expression of PROZ mRNA (PMID 24763279)
- [Catechin co-treated with Grape Seed Proanthocyanidins] results in decreased expression of PRPSAP2 mRNA (PMID 24763279)
- [Catechin co-treated with Grape Seed Proanthocyanidins] results in increased expression of PRR27 mRNA (PMID 24763279)
- [Catechin co-treated with Grape Seed Proanthocyanidins] results in decreased expression of PRSS12 mRNA (PMID 24763279)
- [Catechin co-treated with Grape Seed Proanthocyanidins] results in decreased expression of PSMA1 mRNA (PMID 24763279)
- [Catechin co-treated with Grape Seed Proanthocyanidins] results in decreased expression of PSMA2 mRNA (PMID 24763279)
- [Catechin co-treated with Grape Seed Proanthocyanidins] results in increased expression of PSMG4 mRNA (PMID 24763279)
- [Catechin co-treated with Grape Seed Proanthocyanidins] results in increased expression of PTGES2-DT mRNA (PMID 24763279)
- Catechin inhibits the reaction [Glucose results in increased expression of PTGS2 mRNA] (PMID 19557821)
- Catechin inhibits the reaction [Glucose results in increased expression of PTGS2 protein] (PMID 19557821)
- Catechin inhibits the reaction [S100B protein results in increased expression of PTGS2 mRNA] (PMID 17103373)
- [Oxygen deficiency co-treated with Catechin] results in increased expression of PTGS2 mRNA (PMID 35883890)
- [Catechin co-treated with Grape Seed Proanthocyanidins] results in increased expression of PTP4A1 mRNA (PMID 24763279)
- [Catechin co-treated with Grape Seed Proanthocyanidins] results in increased expression of PTPN1 mRNA (PMID 24763279)
- [Catechin co-treated with Grape Seed Proanthocyanidins] results in decreased expression of PTPN7 mRNA (PMID 24763279)
- [Catechin co-treated with Grape Seed Proanthocyanidins] results in decreased expression of PTPRM mRNA (PMID 24763279)
- [Catechin co-treated with Grape Seed Proanthocyanidins] results in decreased expression of PTTG3P mRNA (PMID 24763279)
- [Catechin co-treated with Grape Seed Proanthocyanidins] results in decreased expression of PWWP3A mRNA (PMID 24763279)
- [Catechin co-treated with Grape Seed Proanthocyanidins] results in decreased expression of PYM1 mRNA (PMID 24763279)
- [Catechin co-treated with Grape Seed Proanthocyanidins] results in decreased expression of QRSL1 mRNA (PMID 24763279)
- [Catechin co-treated with Grape Seed Proanthocyanidins] results in increased expression of RAB5A mRNA (PMID 24763279)
- [Catechin co-treated with Grape Seed Proanthocyanidins] results in increased expression of RAB9BP1 mRNA (PMID 24763279)
- [Catechin co-treated with Grape Seed Proanthocyanidins] results in decreased expression of RAD9B mRNA (PMID 24763279)
- [Catechin co-treated with Grape Seed Proanthocyanidins] results in increased expression of RAN mRNA (PMID 24763279)
- [Catechin co-treated with Grape Seed Proanthocyanidins] results in increased expression of RAP2C mRNA (PMID 24763279)
- [Catechin co-treated with Grape Seed Proanthocyanidins] results in increased expression of RASAL2 mRNA (PMID 24763279)
- [Catechin co-treated with Grape Seed Proanthocyanidins] results in increased expression of RASD1 mRNA (PMID 24763279)
- [Catechin co-treated with Grape Seed Proanthocyanidins] results in decreased expression of RASGRP3 mRNA (PMID 24763279)
- [Catechin co-treated with Grape Seed Proanthocyanidins] results in decreased expression of RASSF4 mRNA (PMID 24763279)
- [Catechin co-treated with Grape Seed Proanthocyanidins] results in decreased expression of RECQL4 mRNA (PMID 24763279)
- Catechin analog inhibits the reaction [Tetradecanoylphorbol Acetate results in increased expression of RELA protein] (PMID 26187476)
- Catechin inhibits the reaction [Glucose affects the localization of RELA protein] (PMID 19557821)
- [epigallocatechin gallate co-treated with gallocatechol co-treated with epicatechin gallate co-treated with Catechin analog] inhibits the reaction [Tetradecanoylphorbol Acetate results in increased expression of RELA protein] (PMID 26187476)
- [Catechin co-treated with Grape Seed Proanthocyanidins] results in increased expression of RER1 mRNA (PMID 24763279)
- [Catechin co-treated with Grape Seed Proanthocyanidins] results in decreased expression of REXO1L1P mRNA (PMID 24763279)
- [Catechin co-treated with Grape Seed Proanthocyanidins] results in decreased expression of RGMB-AS1 mRNA (PMID 24763279)
- [Catechin co-treated with Grape Seed Proanthocyanidins] results in decreased expression of RGS1 mRNA (PMID 24763279)
- [Catechin co-treated with Grape Seed Proanthocyanidins] results in decreased expression of RGS10 mRNA (PMID 24763279)
- [Catechin co-treated with Grape Seed Proanthocyanidins] results in decreased expression of RGS5 mRNA (PMID 24763279)
- [Catechin co-treated with Grape Seed Proanthocyanidins] results in decreased expression of RHOT2 mRNA (PMID 24763279)
- [Catechin co-treated with Grape Seed Proanthocyanidins] results in decreased expression of RING1 mRNA (PMID 24763279)
- [Catechin co-treated with Grape Seed Proanthocyanidins] results in decreased expression of RNASE10 mRNA (PMID 24763279)
- [Catechin co-treated with Grape Seed Proanthocyanidins] results in increased expression of RNF139 mRNA (PMID 24763279)
- [Catechin co-treated with Grape Seed Proanthocyanidins] results in decreased expression of RNF14 mRNA (PMID 24763279)
- [Catechin co-treated with Grape Seed Proanthocyanidins] results in increased expression of RNF19B mRNA (PMID 24763279)
- [Catechin co-treated with Grape Seed Proanthocyanidins] results in increased expression of RNF212 mRNA (PMID 24763279)
- [Catechin co-treated with Grape Seed Proanthocyanidins] results in decreased expression of RNF34 mRNA (PMID 24763279)
- [Catechin co-treated with Grape Seed Proanthocyanidins] results in increased expression of ROR2 mRNA (PMID 24763279)
- [Catechin co-treated with Grape Seed Proanthocyanidins] results in decreased expression of RPL17 mRNA (PMID 24763279)
- [Catechin co-treated with Grape Seed Proanthocyanidins] results in increased expression of RPL18 mRNA (PMID 24763279)
- [Catechin co-treated with Grape Seed Proanthocyanidins] results in decreased expression of RPL24 mRNA (PMID 24763279)
- [Catechin co-treated with Grape Seed Proanthocyanidins] results in increased expression of RPL30 mRNA (PMID 24763279)
- [Catechin co-treated with Grape Seed Proanthocyanidins] results in decreased expression of RPN2 mRNA (PMID 24763279)
- [Catechin co-treated with Grape Seed Proanthocyanidins] results in decreased expression of RPP25L mRNA (PMID 24763279)
- [Catechin co-treated with Grape Seed Proanthocyanidins] results in increased expression of RPS15 mRNA (PMID 24763279)
- [Catechin co-treated with Grape Seed Proanthocyanidins] results in increased expression of RPS16 mRNA (PMID 24763279)
- [Catechin co-treated with Grape Seed Proanthocyanidins] results in increased expression of RPS26 mRNA (PMID 24763279)
- [Catechin co-treated with Grape Seed Proanthocyanidins] results in increased expression of RPS4Y1 mRNA (PMID 24763279)
- [Catechin co-treated with Grape Seed Proanthocyanidins] results in increased expression of RRAGA mRNA (PMID 24763279)
- [Catechin co-treated with Grape Seed Proanthocyanidins] results in decreased expression of RRP8 mRNA (PMID 24763279)
- [Catechin co-treated with Grape Seed Proanthocyanidins] results in decreased expression of RRS1 mRNA (PMID 24763279)
- [Catechin co-treated with Grape Seed Proanthocyanidins] results in increased expression of RSPH1 mRNA (PMID 24763279)
- [Catechin co-treated with Grape Seed Proanthocyanidins] results in decreased expression of RTRAF mRNA (PMID 24763279)
- [Catechin co-treated with Grape Seed Proanthocyanidins] results in increased expression of RXFP1 mRNA (PMID 24763279)
- [Catechin co-treated with Grape Seed Proanthocyanidins] results in increased expression of S100A11 mRNA (PMID 24763279)
- [Catechin co-treated with Grape Seed Proanthocyanidins] results in decreased expression of S100A13 mRNA (PMID 24763279)
- Catechin inhibits the reaction [S100B protein results in increased abundance of Reactive Oxygen Species] (PMID 17103373)
- Catechin inhibits the reaction [S100B protein results in increased expression of TNF mRNA] (PMID 17103373)
- Catechin inhibits the reaction [[4-(N-methyl-N-nitrosamino)-1-(3-pyridyl)-1-butanone co-treated with Benzo(a)pyrene] results in increased expression of S100P mRNA] (PMID 21882252)
- [Catechin co-treated with Grape Seed Proanthocyanidins] results in decreased expression of SAFB2 mRNA (PMID 24763279)
- [Catechin co-treated with Grape Seed Proanthocyanidins] results in decreased expression of SAMD13 mRNA (PMID 24763279)
- [Catechin co-treated with Grape Seed Proanthocyanidins] results in increased expression of SASH1 mRNA (PMID 24763279)
- [Catechin co-treated with Grape Seed Proanthocyanidins] results in decreased expression of SBF1 mRNA (PMID 24763279)
- [Catechin co-treated with Grape Seed Proanthocyanidins] results in decreased expression of SCARB1 mRNA (PMID 24763279)
- [Catechin co-treated with Grape Seed Proanthocyanidins] results in increased expression of SCARNA12 mRNA (PMID 24763279)
- [Catechin co-treated with Grape Seed Proanthocyanidins] results in increased expression of SCARNA13 mRNA (PMID 24763279)
- [Catechin co-treated with Grape Seed Proanthocyanidins] results in decreased expression of SCN2A mRNA (PMID 24763279)
- [Catechin co-treated with Grape Seed Proanthocyanidins] results in decreased expression of SCRIB mRNA (PMID 24763279)
- [Catechin co-treated with Grape Seed Proanthocyanidins] results in decreased expression of SDC2 mRNA (PMID 24763279)
- [Catechin co-treated with Grape Seed Proanthocyanidins] results in decreased expression of SEC13 mRNA (PMID 24763279)
- [Catechin co-treated with Grape Seed Proanthocyanidins] results in increased expression of SEH1L mRNA (PMID 24763279)
- [Catechin co-treated with Grape Seed Proanthocyanidins] results in decreased expression of SELENOP mRNA (PMID 24763279)
- [Catechin co-treated with Grape Seed Proanthocyanidins] results in increased expression of SERF1B mRNA (PMID 24763279)
- [Catechin co-treated with Grape Seed Proanthocyanidins] results in decreased expression of SERGEF mRNA (PMID 24763279)
- [Catechin co-treated with Grape Seed Proanthocyanidins] results in decreased expression of SERPINA3 mRNA (PMID 24763279)
- [Catechin co-treated with Grape Seed Proanthocyanidins] results in decreased expression of SERPINA4 mRNA (PMID 24763279)
- pyrazolanthrone inhibits the reaction [Catechin results in decreased expression of SERPINE1 mRNA] (PMID 17379280)
- U 0126 inhibits the reaction [Catechin results in decreased expression of SERPINE1 mRNA] (PMID 17379280)
- [Catechin co-treated with Grape Seed Proanthocyanidins] results in decreased expression of SESN3 mRNA (PMID 24763279)
- [Catechin co-treated with Grape Seed Proanthocyanidins] results in increased expression of SFTA2 mRNA (PMID 24763279)
- [Catechin co-treated with Grape Seed Proanthocyanidins] results in decreased expression of SGSM2 mRNA (PMID 24763279)
- [Catechin co-treated with Grape Seed Proanthocyanidins] results in increased expression of SH3KBP1 mRNA (PMID 24763279)
- [Catechin co-treated with Grape Seed Proanthocyanidins] results in decreased expression of SHTN1 mRNA (PMID 24763279)
- [Catechin co-treated with Grape Seed Proanthocyanidins] results in decreased expression of SIN3B mRNA (PMID 24763279)
- [Catechin co-treated with Grape Seed Proanthocyanidins] results in increased expression of SIVA1 mRNA (PMID 24763279)
- [Catechin co-treated with Grape Seed Proanthocyanidins] results in increased expression of SLC11A2 mRNA (PMID 24763279)
- [Catechin co-treated with Grape Seed Proanthocyanidins] results in decreased expression of SLC17A9 mRNA (PMID 24763279)
- [Catechin co-treated with Grape Seed Proanthocyanidins] results in decreased expression of SLC18A2 mRNA (PMID 24763279)
- [Catechin co-treated with Grape Seed Proanthocyanidins] results in increased expression of SLC22A5 mRNA (PMID 24763279)
- Catechin inhibits the reaction [Glucose results in decreased expression of SLC2A2 protein] (PMID 24262486)
- [Catechin co-treated with Grape Seed Proanthocyanidins] results in increased expression of SLC30A3 mRNA (PMID 24763279)
- [Catechin co-treated with Grape Seed Proanthocyanidins] results in increased expression of SLC40A1 mRNA (PMID 24763279)
- [Catechin co-treated with Grape Seed Proanthocyanidins] results in increased expression of SLC50A1 mRNA (PMID 24763279)
- [Catechin co-treated with Grape Seed Proanthocyanidins] results in decreased expression of SLC6A15 mRNA (PMID 24763279)
- [Catechin co-treated with Grape Seed Proanthocyanidins] results in decreased expression of SLCO1B1 mRNA (PMID 24763279)
- [Catechin co-treated with Grape Seed Proanthocyanidins] results in decreased expression of SLFN12L mRNA (PMID 24763279)
- [Catechin co-treated with Grape Seed Proanthocyanidins] results in increased expression of SLK mRNA (PMID 24763279)
- [Catechin co-treated with Grape Seed Proanthocyanidins] results in decreased expression of SMARCAL1 mRNA (PMID 24763279)
- [Catechin co-treated with Grape Seed Proanthocyanidins] results in increased expression of SMIM10L2A mRNA (PMID 24763279)
- [Catechin co-treated with Grape Seed Proanthocyanidins] results in increased expression of SMIM10L2B mRNA (PMID 24763279)
- [Catechin co-treated with Grape Seed Proanthocyanidins] results in decreased expression of SMPD4 mRNA (PMID 24763279)
- [Catechin co-treated with Grape Seed Proanthocyanidins] results in increased expression of SNAI1 mRNA (PMID 24763279)
- [Catechin co-treated with Grape Seed Proanthocyanidins] results in decreased expression of SNHG1 mRNA (PMID 24763279)
- [Catechin co-treated with Grape Seed Proanthocyanidins] results in decreased expression of SNORA58 mRNA (PMID 24763279)
- [Catechin co-treated with Grape Seed Proanthocyanidins] results in decreased expression of SNORA70B mRNA (PMID 24763279)
- [Catechin co-treated with Grape Seed Proanthocyanidins] results in increased expression of SNRPD2P2 mRNA (PMID 24763279)
- [Catechin co-treated with Grape Seed Proanthocyanidins] results in increased expression of SNURF mRNA (PMID 24763279)
- [Catechin co-treated with Grape Seed Proanthocyanidins] results in decreased expression of SOBP mRNA (PMID 24763279)
- [epigallocatechin gallate co-treated with gallocatechol co-treated with epicatechin gallate co-treated with Catechin analog] results in increased activity of SOD2 protein (PMID 26187476)
- [Oxygen deficiency co-treated with Catechin] results in decreased expression of SOD3 mRNA (PMID 35883890)
- [Catechin co-treated with Grape Seed Proanthocyanidins] results in decreased expression of SOX18 mRNA (PMID 24763279)
- [Catechin co-treated with Grape Seed Proanthocyanidins] results in increased expression of SOX3 mRNA (PMID 24763279)
- Catechin inhibits the reaction [Arsenic Trioxide results in decreased expression of SP1 protein] (PMID 28768059)
- [Catechin co-treated with Grape Seed Proanthocyanidins] results in increased expression of SP3 mRNA (PMID 24763279)
- [Catechin co-treated with Grape Seed Proanthocyanidins] results in decreased expression of SPATA42 mRNA (PMID 24763279)
- [Catechin co-treated with Grape Seed Proanthocyanidins] results in increased expression of SPDL1 mRNA (PMID 24763279)
- [Catechin co-treated with Grape Seed Proanthocyanidins] results in increased expression of SPMIP10 mRNA (PMID 24763279)
- Catechin inhibits the reaction [[4-(N-methyl-N-nitrosamino)-1-(3-pyridyl)-1-butanone co-treated with Benzo(a)pyrene] results in increased expression of SPRR1B mRNA] (PMID 21882252)
- [Catechin co-treated with Grape Seed Proanthocyanidins] results in increased expression of SRRM2-AS1 mRNA (PMID 24763279)
- [Oxygen deficiency co-treated with Catechin] results in decreased expression of SRXN1 mRNA (PMID 35883890)
- [Catechin co-treated with Grape Seed Proanthocyanidins] results in decreased expression of SSBP4 mRNA (PMID 24763279)
- [Catechin co-treated with Grape Seed Proanthocyanidins] results in increased expression of SSC4D mRNA (PMID 24763279)
- [Catechin co-treated with Grape Seed Proanthocyanidins] results in increased expression of SSU72 mRNA (PMID 24763279)
- [Catechin co-treated with Grape Seed Proanthocyanidins] results in increased expression of ST6GALNAC5 mRNA (PMID 24763279)
- [Catechin co-treated with Grape Seed Proanthocyanidins] results in decreased expression of STIL mRNA (PMID 24763279)
- [Catechin co-treated with Grape Seed Proanthocyanidins] results in increased expression of STPG4 mRNA (PMID 24763279)
- [Catechin co-treated with Grape Seed Proanthocyanidins] results in increased expression of STXBP6 mRNA (PMID 24763279)
- [Catechin co-treated with Grape Seed Proanthocyanidins] results in increased expression of SUCLA2 mRNA (PMID 24763279)
- SULT1A1 protein SNP results in increased sulfation of Catechin (PMID 17293380)
- [Catechin co-treated with Grape Seed Proanthocyanidins] results in decreased expression of SULT1A4 mRNA (PMID 24763279)
- [Catechin co-treated with Grape Seed Proanthocyanidins] results in increased expression of SUMO3 mRNA (PMID 24763279)
- [Catechin co-treated with Grape Seed Proanthocyanidins] results in decreased expression of SUSD1 mRNA (PMID 24763279)
- [Catechin co-treated with Grape Seed Proanthocyanidins] results in increased expression of SYNGR3 mRNA (PMID 24763279)
- [Catechin co-treated with Grape Seed Proanthocyanidins] results in increased expression of SYNPO mRNA (PMID 24763279)
- [Catechin co-treated with Grape Seed Proanthocyanidins] results in increased expression of SZRD1 mRNA (PMID 24763279)
- [Catechin co-treated with Grape Seed Proanthocyanidins] results in increased expression of TAAR5 mRNA (PMID 24763279)
- [Catechin co-treated with Grape Seed Proanthocyanidins] results in increased expression of TACO1 mRNA (PMID 24763279)
- [Catechin co-treated with Grape Seed Proanthocyanidins] results in decreased expression of TAF5L mRNA (PMID 24763279)
- [Catechin co-treated with Grape Seed Proanthocyanidins] results in increased expression of TAPBP mRNA (PMID 24763279)
- [Catechin co-treated with Grape Seed Proanthocyanidins] results in decreased expression of TAS2R50 mRNA (PMID 24763279)
- [Catechin co-treated with Grape Seed Proanthocyanidins] results in decreased expression of TBC1D32 mRNA (PMID 24763279)
- [Catechin co-treated with Grape Seed Proanthocyanidins] results in decreased expression of TBC1D9B mRNA (PMID 24763279)
- [Catechin co-treated with Grape Seed Proanthocyanidins] results in decreased expression of TCAF1 mRNA (PMID 24763279)
- [Catechin co-treated with Grape Seed Proanthocyanidins] results in increased expression of TCAF2 mRNA (PMID 24763279)
- [Catechin co-treated with Grape Seed Proanthocyanidins] results in increased expression of TCAIM mRNA (PMID 24763279)
- [Catechin co-treated with Grape Seed Proanthocyanidins] results in increased expression of TCF15 mRNA (PMID 24763279)
- [Catechin co-treated with Grape Seed Proanthocyanidins] results in increased expression of TENM1 mRNA (PMID 24763279)
- [Catechin co-treated with Grape Seed Proanthocyanidins] results in increased expression of TERF2 mRNA (PMID 24763279)
- [Catechin co-treated with Grape Seed Proanthocyanidins] results in increased expression of TES mRNA (PMID 24763279)
- [Catechin co-treated with Grape Seed Proanthocyanidins] results in decreased expression of TEX13A mRNA (PMID 24763279)
- [Catechin co-treated with Grape Seed Proanthocyanidins] results in decreased expression of TEX15 mRNA (PMID 24763279)
- [Catechin co-treated with Grape Seed Proanthocyanidins] results in increased expression of TEX41 mRNA (PMID 24763279)
- [Catechin co-treated with Grape Seed Proanthocyanidins] results in increased expression of TFEB mRNA (PMID 24763279)
- [Catechin co-treated with Grape Seed Proanthocyanidins] results in increased expression of TGFA mRNA (PMID 24763279)
- [Catechin co-treated with Grape Seed Proanthocyanidins] results in increased expression of THRA mRNA (PMID 24763279)
- [Catechin co-treated with Grape Seed Proanthocyanidins] results in decreased expression of TIAL1 mRNA (PMID 24763279)
- [Catechin co-treated with Grape Seed Proanthocyanidins] results in increased expression of TIMMDC1 mRNA (PMID 24763279)
- [epigallocatechin gallate co-treated with gallocatechol co-treated with epicatechin gallate co-treated with Catechin analog] inhibits the reaction [Tetradecanoylphorbol Acetate results in increased expression of TLR4 protein] (PMID 26187476)
- [Catechin co-treated with Grape Seed Proanthocyanidins] results in increased expression of TMED7-TICAM2 mRNA (PMID 24763279)
- [Catechin co-treated with Grape Seed Proanthocyanidins] results in increased expression of TMEM120B mRNA (PMID 24763279)
- [Catechin co-treated with Grape Seed Proanthocyanidins] results in decreased expression of TMEM126A mRNA (PMID 24763279)
- [Catechin co-treated with Grape Seed Proanthocyanidins] results in decreased expression of TMEM150C mRNA (PMID 24763279)
- [Catechin co-treated with Grape Seed Proanthocyanidins] results in increased expression of TMEM165 mRNA (PMID 24763279)
- [Catechin co-treated with Grape Seed Proanthocyanidins] results in decreased expression of TMEM198B mRNA (PMID 24763279)
- [Catechin co-treated with Grape Seed Proanthocyanidins] results in increased expression of TMEM201 mRNA (PMID 24763279)
- [Catechin co-treated with Grape Seed Proanthocyanidins] results in increased expression of TMEM204 mRNA (PMID 24763279)
- [Catechin co-treated with Grape Seed Proanthocyanidins] results in increased expression of TMEM240 mRNA (PMID 24763279)
- [Catechin co-treated with Grape Seed Proanthocyanidins] results in decreased expression of TMEM254 mRNA (PMID 24763279)
- [Catechin co-treated with Grape Seed Proanthocyanidins] results in increased expression of TMEM45B mRNA (PMID 24763279)
- Catechin analog inhibits the reaction [Lipopolysaccharides results in increased secretion of TNF protein] (PMID 26187476)
- Catechin inhibits the reaction [Glucose results in increased expression of TNF mRNA] (PMID 19557821)
- Catechin inhibits the reaction [Glucose results in increased expression of TNF protein] (PMID 19557821)
- Catechin inhibits the reaction [tert-Butylhydroperoxide results in increased expression of TNF mRNA] (PMID 29935159)
- [epigallocatechin gallate co-treated with gallocatechol co-treated with epicatechin gallate co-treated with Catechin analog] inhibits the reaction [Lipopolysaccharides results in increased secretion of TNF protein] (PMID 26187476)
- Catechin inhibits the reaction [[4-(N-methyl-N-nitrosamino)-1-(3-pyridyl)-1-butanone co-treated with Benzo(a)pyrene] results in decreased expression of TNFRSF8 mRNA] (PMID 21882252)
